Kncn (MGI:MGI:3614952)
Organism: Mus musculus
Type: Gene Ontology causal activity model

Annotated activities:
- Kncn has no recorded biological process [no data found: GO_REF:0000015]
- Kncn has no recorded molecular function [no data found: GO_REF:0000015]
Other statements:
- Kncn (located in apical part of cell (part of auditory hair cell; part of organ of Corti)) [direct assay: PMID 15855039]
- Kncn (located in apical plasma membrane (part of auditory hair cell; part of organ of Corti)) [direct assay: PMID 15855039]
- Kncn (located in ciliary basal body (part of organ of Corti; part of auditory hair cell)) [direct assay: PMID 15855039]
- Kncn (located in cuticular plate (part of auditory hair cell; part of organ of Corti)) [direct assay: PMID 15855039]
- Kncn (located in cytoplasm (part of Sertoli cell; part of seminiferous tubule)) [direct assay: PMID 15855039]
- Kncn (located in cytoplasm (part of seminiferous tubule; part of spermatid)) [direct assay: PMID 15855039]
- Kncn (located in kinocilium (part of auditory hair cell)) [direct assay: PMID 15855039]
- Kncn (located in microtubule cytoskeleton (part of Deiter's cell; part of organ of Corti)) [direct assay: PMID 15855039]
- Kncn (located in microtubule cytoskeleton (part of Sertoli cell; part of organ of Corti)) [direct assay: PMID 15855039]
- Kncn (located in microtubule cytoskeleton (part of Sertoli cell; part of seminiferous tubule)) [direct assay: PMID 15855039]
- Kncn (located in microtubule cytoskeleton (part of organ of Corti; part of pillar cell)) [direct assay: PMID 15855039]
- Kncn (located in microtubule cytoskeleton (part of organ of Corti; part of spermatid)) [direct assay: PMID 15855039]
- Kncn (located in microtubule cytoskeleton (part of seminiferous tubule; part of Deiter's cell)) [direct assay: PMID 15855039]
- Kncn (located in microtubule cytoskeleton (part of seminiferous tubule; part of pillar cell)) [direct assay: PMID 15855039]
- Kncn (located in microtubule cytoskeleton (part of spermatid; part of seminiferous tubule)) [direct assay: PMID 15855039]
- Kncn (located in neuronal cell body (part of organ of Corti; part of auditory hair cell)) [direct assay: PMID 15855039]